Pathway: IMP biosynthesis via de novo pathway
Organism: Nautilia profundicola (strain ATCC BAA-1463 / DSM 18972 / AmH)

Class: Purine metabolism

Sub-pathway: 5-amino-1-(5-phospho-D-ribosyl)imidazole-4-carboxamide from 5-amino-1-(5-phospho-D-ribosyl)imidazole-4-carboxylate
Step 1 of 2: Phosphoribosylaminoimidazole-succinocarboxamide synthase, gene purC (NAMH_0651), UniProt B9L8V5, EC 6.3.2.6
  5-amino-1-(5-phospho-D-ribosyl)imidazole-4-carboxylate + L-aspartate + ATP = (2S)-2-[5-amino-1-(5-phospho-beta-D-ribosyl)imidazole-4-carboxamido]succinate + ADP + phosphate + 2 H(+) [RHEA:22628]
  Evidence for the pathway: by sequence model
